Ligand: GSK2033
Type: synthetic organic

Targets:
Liver X receptor-α [NR1H3] (antagonist; pIC50 7.0; human; PMID 20345102)
Liver X receptor-β [NR1H2] (antagonist; pIC50 7.5; human; PMID 20345102)